Oxomemazine H1-Antihistamine Action (SMP0059738, PW060682)

Organism: Homo sapiens
Category: Metabolite Pathway / Drug Action

Summary:
Oxomemazine is a first-generation phenothiazine H1-antihistamine. H1-antihistamines interfere with the agonist action of histamine at the H1 receptor and are administered to attenuate inflammatory process in order to treat conditions such as allergic rhinitis, allergic conjunctivitis, and urticaria. Reducing the activity of the NF-κB immune response transcription factor through the phospholipase C and the phosphatidylinositol (PIP2) signalling pathways also decreases antigen presentation and the expression of pro-inflammatory cytokines, cell adhesion molecules, and chemotactic factors. Furthermore, lowering calcium ion concentration leads to increased mast cell stability which reduces further histamine release. First-generation antihistamines readily cross the blood-brain barrier and cause sedation and other adverse central nervous system (CNS) effects (e.g. nervousness and insomnia). Second-generation antihistamines are more selective for H1-receptors of the peripheral nervous system (PNS) and do not cross the blood-brain barrier. Consequently, these newer drugs elicit fewer adverse drug reactions.

Reactions and transport:
1. Transport: Calcium [Endoplasmic Reticulum] => Calcium [Cytoplasm]; transporter: Inositol 1,4,5-trisphosphate receptor type 1 (ITPR1)
2. Histamine H1 receptor (Homo sapiens)_Gαq (Homo sapiens)_Guanosine diphosphate_Gβγ (Homo sapiens) (HRH1, GNAQ, GNB1, GNG2) => Histamine_Histamine H1 receptor (Homo sapiens) (HRH1) + Guanosine triphosphate_Gαq (Homo sapiens) (GNAQ) + Gβγ (GNB1, GNG2); in Cell Membrane
3. Water + phosphatidylinositol 4,5-bisphosphate => 1,2-diacyl-sn-glycerol + Inositol 1,4,5-trisphosphate; catalysed by 1-phosphatidylinositol 4,5-bisphosphate phosphodiesterase beta-1 (PLCB1); in Cell Membrane

Regulation:
[Guanosine triphosphate:Gαq] activates (+) Phospholipase C, beta 1
Histamine activates (+) [Histamine H1 receptor:Gαq:Guanosine diphosphate:Gβγ]
1,2-Diacyl-sn-glycerol activates (+) protein kinase C beta
Inositol 1,4,5-trisphosphate activates (+) Inositol 1,4,5-trisphosphate receptor type 1 (ITPR1)
protein kinase C beta activates (+) Nuclear factor NF-kappa-B p105 subunit (NFKB1)
Calcium activates (+) protein kinase C beta
Oxomemazine inhibits (-) [Histamine:Histamine H1 receptor]

Linked pathways:
Mast Cells Release Histamine via Histamine

Proteins:
Gβ (GNB1, P62873); Protein kinase C beta type (PRKCB, P05771); Inositol 1,4,5-trisphosphate receptor type 1 (ITPR1, Q14643); Guanine nucleotide-binding protein G(q) subunit alpha (GNAQ, P50148); 1-phosphatidylinositol 4,5-bisphosphate phosphodiesterase beta-1 (PLCB1, Q9NQ66); Gγ (GNG2, P59768); Nuclear factor NF-kappa-B p105 subunit (NFKB1, P19838); Histamine H1 receptor (HRH1, P35367)

Metabolites:
1,2-diacyl-sn-glycerol; Calcium; Guanosine diphosphate; Guanosine triphosphate; Histamine; Inositol 1,4,5-trisphosphate; Oxomemazine; Water; phosphatidylinositol 4,5-bisphosphate

References:
PMID 22035879, PMID 7913608, PMID 2174351, PMID 7680815, PMID 11118617, PMID 10760467, PMID 9628581, PMID 27108799, PMID 3095147, PMID 16710414, PMID 10833460, PMID 17974005